Candidate Homo sapiens genes, from OCR of the figure and alias matching: WNT3A, WNT5A, LRP6, LRP5, ROR2, APC, CTNNB1

Caption: Wnt5a exerts its intracellular effects by activating two non-canonical Wnt signaling pathways, or the interplay with the canonical Wnt signaling pathway. Wnt5a regulates cell polarity, proliferation, migration, and adhesion, predominantly through its downstream planar cell polarity and calcium pathway. Wnt5a can antagonize canonical Wnt signaling mostly by inhibiting the downstream part of β-catenin/Tcf-mediated transcription or other mechanisms. In the presence of FZD4 and LRP5, Wnt5a stabilizes β-catenin to activate the canonical Wnt signaling pathway. APC, adenomatous polyposis coli; CaMKII, calcium/calmodulin dependent protein kinase II; DVL, disheveled; FlnA, filamin A; FZD, frizzled; GSK3, glycogen synthase kinase 3; LRP, low-density lipoprotein receptor-related protein; PKC, protein kinase C; PLC, phospholipase C; Tcf, T-cell factor; Wnt5a, Wnt family member 5a.
Paper: Role of Wnt5a in periodontal tissue development, maintenance, and periodontitis: Implications for periodontal regeneration. Xiuqun Wei, et al. Mol Med Rep. 2021 Mar;23(3):167. PMC7821221, Figure 1
Pathway figure: Wnt5a exerts its intracellular effects by activating two non-canonical Wnt signaling pathways, or the interplay with the canonical Wnt signaling pathway
